Reaction: succinyl-CoA (MNXM1104774) + (R)-2-Benzylsuccinate (MNXM1137230) = (R)-2-Benzylsuccinyl-CoA (MNXM1137229) + succinate (MNXM25)
Not balanced or not checked.

The same reaction in each source database:
- SABIO-RK: Succinyl-CoA + (R)-2-Benzylsuccinate = Succinate + (R)-2-Benzylsuccinyl-CoA

Names: succinyl-CoA:(R)-benzylsuccinate CoA-transferase
EC numbers: 2.8.3.15 (succinyl-CoA:(R)-benzylsuccinate CoA-transferase)
Source identifiers: SABIO-RK 15391
MetaNetX MNXR194842
